MNXR183580: reaction in the MetaNetX namespace

Reaction: Pre-tRNA-5-prime-half-molecules-2P (MNXM1091438) + H(+) (MNXM1) = Pre-tRNA-5-prime-half-molecules (MNXM727722) + H2O (WATER)
Mass and charge balanced.

The same reaction in each source database:
- ModelSEED rxn40625: H2O + Pre-tRNA-5-prime-half-molecules = H+ + Pre-tRNA-5-prime-half-molecules-2P
